Relations of Homo sapiens CCL13 in Comparative Toxicogenomics Database, through Pathway Commons
Pathway Commons computed the links between genes from records about chemicals. Many just mean that two genes share a chemical or a treatment in the cited papers.

CCL13 catalyses a step that precedes the step catalysed by PTH [PMID 10984371, 15891005]; VDR [PMID 10984371, 15883634, 16048257].
CCL13 changes the state of ALG2 [PMID 10984371, 18997320]; ALOX5 [PMID 7577949, 10984371]; ALPP [PMID 10984371, 16815919]; ANXA5 [PMID 10984371, 11578147, 16076491]; AOC1 [PMID 10984371, 12072962]; BID [PMID 10984371, 19284563]; CALM1 [PMID 10984371, 15381065, 15628869]; CAPN1 [PMID 10984371, 31398423]; CASR [PMID 10984371]; CDK5R1 [PMID 10984371, 18242949]; CP [PMID 10984371, 17242517]; F8 [PMID 10984371, 11513607]; GABBR1 [PMID 10984371, 15627515]; GABBR2 [PMID 10984371, 15627515]; GAST [PMID 9277405, 10984371]; IL1B [PMID 10984371, 21320518]; IL2 [PMID 10984371, 21320518]; ITGB1BP2 [PMID 10984371, 23184943]; ITIH1 [PMID 10984371, 16768462]; ITIH2 [PMID 10984371, 16768462]; MARCO [PMID 10984371, 18836211]; MGP [PMID 10984371, 18369157]; MMP2 [PMID 10984371, 22314268]; MMP9 [PMID 10984371, 22314268]; OCLN [PMID 10984371, 11054866].
CCL13 changes the state of PCDH19 [PMID 10984371, 18469813]; PRL [PMID 6197504, 10984371]; PRLR [PMID 6197504, 10984371]; PTK2 [PMID 10640419, 10984371, 11054866, 29803841]; RYR1 [PMID 10984371, 15381065, 15628869]; S100A13 [PMID 10984371, 16766622]; S100A2 [PMID 10984371, 17239974]; S100A8 [PMID 10984371, 17050004]; S100A9 [PMID 10984371, 17050004]; SOD1 [PMID 10984371]; SUGT1 [PMID 10984371, 23184943]; TJP1 [PMID 10984371, 11054866]; TNFAIP6 [PMID 10984371, 16768462]; TNNC1 [PMID 10984371, 18212018]; UMOD [PMID 10984371, 35263610]; WNT5A [PMID 10984371, 24658506].
CCL13 has its expression controlled by INS [PMID 28628672].
CCL13 is affected by 17beta-estradiol [PMID 25878060]; 3-isobutyl-1-methyl-7H-xanthine [PMID 28628672]; 4,4'-sulfonyldiphenol [PMID 28628672]; benzo[a]pyrene [PMID 22316170, 27901495]; bisphenol A [PMID 25878060]; dexamethasone [PMID 28628672]; eugenol [PMID 17936526]; fenofibrate [PMID 25572481]; fragrance [PMID 24768652]; indometacin [PMID 28628672]; methotrexate [PMID 17400583]; mifepristone [PMID 17584828]; nickel atom [PMID 24768652, 25583101]; nickel sulfate [PMID 16780908]; prednisone [PMID 15523430]; sodium arsenite [PMID 29301061]; troglitazone [PMID 28934090].